References for The φAdh Holin (φAdh Holin) Family (TC 1.E.12)

Henrich, B., B. Binishofer, and U. Bläsi. (1995). Primary structure and functional analysis of the lysis genes of Lactobacillus gasseri bacteriophage phi adh. J. Bacteriol. 177: 723-732.